GDP-D-mannuronate:poly(beta-D-mannuronate) beta-D-mannuronyltransferase
KEGG reaction R08692

[Equation]
GDP-D-mannuronate + (beta-D-Mannuronate)n <=> (beta-D-Mannuronate)n + GDP

[Compounds]
GDP (C00035, C10H15N5O11P2)
GDP-D-mannuronate (C00976, C16H23N5O17P2)
(beta-D-Mannuronate)n (C05144, (C6H8O6)n)

[Substrate-product pairs]
GDP / GDP-D-mannuronate (RC00005)

[Pathways]
Fructose and mannose metabolism (map00051)
Metabolic pathways (map01100)

[Enzymes]
mannuronan synthase (EC 2.4.1.33)

[Orthologs]
mannuronan synthase (alg8, K19290)
mannuronan synthase (alg44, K19291)

[Cross-references]
RHEA: 46879
